RHEA:77419: (E)-hex-2-enal + hydrogen cyanide = (2S,3E)-2-hydroxyhept-3-enenitrile

Left side:
- (E)-hex-2-enal [(2E)-hexenal]: CHEBI:28913; formula C6H10O, charge 0; SMILES CCC/C=C/C=O
- hydrogen cyanide: CHEBI:18407; formula CHN, charge 0; SMILES C#N
Right side:
- (2S,3E)-2-hydroxyhept-3-enenitrile: CHEBI:197358; formula C7H11NO, charge 0; SMILES CCC/C=C/[C@H](O)C#N
Reaction SMILES (left to right): CCC/C=C/C=O.C#N>>CCC/C=C/[C@H](O)C#N
Status: approved, chemically balanced.
Gene Ontology function: GO:0052891 aliphatic (S)-hydroxynitrile lyase activity
Comment: Published in: Förster S., Roos J., Effenberger F., Wajant H. and Sprauer A. The first recombinant hydroxynitrile lyase and its application in the synthesis of (S)-cyanohydrins. Angew. Chem. Int. Ed. Engl. 35:437-439 (1996) DOI=10.1002/anie.199604371
Specific form of: a monosubstituted aliphatic (S)-hydroxynitrile = an aldehyde + hydrogen cyanide (RHEA:56588)

Enzymes curated in Swiss-Prot (1 proteins, 1 organisms):
- Manihot esculenta (Cassava) (Jatropha manihot): HNL, (S)-hydroxynitrile lyase (P52705; experimental)
